GCR1, G-protein-coupled receptor 1 (Arabidopsis thaliana)
=========================================================

Lipid-related gene in the LIPID MAPS Proteome Database (LMP010448). Gene ID 841247. UniProt O04714.

Synonyms: F11A17.17; F11A17_17; G-protein-coupled receptor 1; GCR1
Alternate names: G-protein-coupled receptor 1
Summary: encodes a protein similar to G-coupled receptor with 7 transmembrane regions. Overexpression studies suggest this gene is involved in dormancy and flowering. Reduction of expression results in decreased sensitivity to cytokinin.
Disruption Phenotype: Hypersensitivity to abscisic acid (ABA) and to the lipid metabolite, sphingosine-1-phosphate (S1P), a transducer of the ABA signal. Improved drought tolerance accompanied by lower rates of water loss. Impaired sensitivity to gibberellin (GA) and brassinosteroid (BR) in seed germination. Hypersensitivity to ABA and glucose (Glc) during and after seed germination. Altered response to blue light (BL). {ECO:0000269 PubMed:15155892, ECO:0000269 PubMed:15181210, ECO:0000269 PubMed:16415218, ECO:0000269 PubMed:16581874, ECO:0000269 PubMed:17322342}.
Function: Together with GPA1, may regulate the cell cycle via a signaling cascade that uses phosphatidylinositol-specific phospholipase C (PI-PLC) as an effector and inositol 1,4,5- trisphosphate(IP(3)) as a second messenger. Acts as a negative regulator of GPA1-mediated abscisic acid (ABA) responses in guard cells, and together with GPA1 and GB1 during seed germination and early seedling development. Promotes PI-PLC activity and IP(3) accumulation. Involved in the blue light (BL) signaling. Together with GPA1 and ADT3, required for BL-mediated synthesis of phenylpyruvate and subsequently of phenylalanine (Phe), in etiolated seedlings. Probably involved in cytokinin signal transduction. Plays a positive role in gibberellin- (GA) and brassinosteroid- (BR) regulated seed germination, probably independently of a heterotrimeric G-protein. Mediates seed dormancy abolition, and promotes seed germination and flowering. {ECO:0000269 PubMed:11930019, ECO:0000269 PubMed:12972659, ECO:0000269 PubMed:15155892, ECO:0000269 PubMed:15181210, ECO:0000269 PubMed:16415218, ECO:0000269 PubMed:16581874, ECO:0000269 PubMed:17322342, ECO:0000269 PubMed:9512416}.
Induction: Modulated during the cell cycle with a peak during the early G(1) phase. Induced upon imbibition. {ECO:0000269 PubMed:11930019, ECO:0000269 PubMed:16581874}.
Similarity: Belongs to the G-protein coupled receptor 2 family. {ECO:0000305}.
Subcellular Location: Cell membrane {ECO:0000269 PubMed:15181210, ECO:0000269 Ref.7}; Multi-pass membrane protein {ECO:0000269 PubMed:15181210, ECO:0000269 Ref.7}. Note=Localized to the outer edge of the leaf epidermal cells in a punctuate pattern.
Subunit: Interacts with GPA1. {ECO:0000269 PubMed:15155892}.
Tissue Specificity: Mostly present in the meristematic regions. Expressed at low levels in seedlings, vascular tissues of cotyledons, hypocotyl, and roots, stems, leaves, flowering buds and siliques. In dark-grown seedlings, localized in the cotyledons and the hook. {ECO:0000269 PubMed:11930019, ECO:0000269 PubMed:15181210, ECO:0000269 PubMed:9512416}.
GO function: G-protein coupled receptor activity (ISS)
GO process: abscisic acid-activated signaling pathway (IMP); activation of phospholipase C activity (IMP); blue light signaling pathway (IMP); brassinosteroid mediated signaling pathway (IMP); cytokinin-activated signaling pathway (IEA); flower development (IMP); gibberellic acid mediated signaling pathway (IEA); lipid metabolic process (IEA); L-phenylalanine biosynthetic process (IMP); maintenance of seed dormancy (IMP); mitotic cell cycle (IDA); negative regulation of abscisic acid-activated signaling pathway (IMP); positive regulation of gibberellic acid mediated signaling pathway (IMP); regulation of inositol trisphosphate biosynthetic process (IMP); response to cytokinin (IMP); response to low fluence blue light stimulus by blue low-fluence system (IMP); seed germination (IEP); tyrosine biosynthetic process (IMP)
GO component: fully spanning plasma membrane (NAS); Golgi apparatus (IDA); integral component of membrane (IEA); plasma membrane (IDA); vacuolar membrane (IDA)
Domains: G protein-coupled receptor GCR1 putative; GCR1-cAMP receptor; GPCR, family 2-like; GPCR, rhodopsin-like, 7TM